Organism: Rattus norvegicus

Receptors in cell-cell communication lists:
- Ccr1: listed by ConnectomeDB2025; PMID 31551151, 33640900
- Ccr1l1: listed by ConnectomeDB2025; inferred from the human pair; PMID 10660125, 12381680, 9558365, 9886417

Ligand: Ccl6
Protein name: C-C motif chemokine 6